# PPP2CA
Organism: Homo sapiens

Complexes listed under this subunit:
- PPP2CA, LCMT1 [PDB; PDB:3p71]
- PPP2CA, IGBP1 [PDB; PDB:4iyp]
- PPP2CA x2, PTPA x2 [PDB; PDB:4ny3]
- PP2A: PPP2CA, PPP2R5A, PTPA [SPIKE]
- PPP2R1B, PPP2CA, PPP2R5C [PDB; PDB:9mf5]
- IGBP1-MID1-PPP2CA complex: MID1, PPP2CA, IGBP1 [CORUM; PMID 24484909]
- LPP-PPP2CA-PPP2R3A complex: PPP2CA, LPP, Ppp2r3d [CORUM; PMID 26945059]
- HT_DM_Cluster164: FARS2, PPP2CB, PPP2CA, JMJD6 [Compleat; PMID 22036573]
- Tap42p/Pph21p/Rrd2p complex: PPP2CB, PPP2CA, IGBP1, PTPA [Compleat; PMID 15689491]
- protein phosphatase 2A C-subunit-synapsin complex: SYN1, PPP2CA [CORUM; PMID 25522393]
- WNT-Ncore: BCL9, MAP3K7, MACF1, DKK1, NPR1, GATA3, YWHAB, ARRB1, GPC3, PPP2CA, SMAD3, DAB2, ROR2, TLE1, STK11, CDC73, SFRP1, KREMEN2, MED12, NKD1, SFRP2, KREMEN1, PITX2, RANBP3, SMURF2, MARK1, NLK, FBXW11, MED23, BTRC, CBY1, WIF1 [Compleat]